Reaction: cholesterol + O2 = H2O2 + cholest-5-en-3-one
Mass and charge balanced.
Compounds:
- cholesterol (MNXM726122; chebi:16113), C27H46O, charge 0, SMILES CC(C)CCC[C@@H](C)[C@H]1CC[C@H]2[C@@H]3CC=C4C[C@@H](O)CC[C@]4(C)[C@H]3CC[C@]12C
- O2 (MNXM735438; chebi:15379), O2, charge 0, SMILES O=O
- H2O2 (MNXM732620; chebi:16240), H2O2, charge 0, SMILES [H]OO[H]
- cholest-5-en-3-one (MNXM733654; chebi:63906), C27H44O, charge 0, SMILES CC(C)CCC[C@@H](C)[C@H]1CC[C@H]2[C@@H]3CC=C4CC(=O)CC[C@]4(C)[C@H]3CC[C@]12C

The same reaction in each source database:
- MetaCyc: dioxygen + cholesterol => cholest-5-en-3-one + hydrogen peroxide
- Rhea: cholesterol + O2 = cholest-5-en-3-one + H2O2
- ModelSEED: O2 + Cholesterol = H2O2 + cholest-5-en-3-one

Names: RXN-12778.c; cholesterol oxidase
EC numbers: 1.1.3.6 (cholesterol oxidase)
Source identifiers: MetaCyc RXN-12778, Rhea 32183, ModelSEED rxn23174
MetaNetX MNXR117745
